Pathway figure: The schematic diagram of the mechanism of the effect of acupuncture in the chronic unpredictable mild stress (CUMS) rat model
Paper: Nitric Oxide and Cyclic Guanosine Monophosphate Signaling Mediates the Antidepressant Effects of Acupuncture in the Rat Model of Chronic Unpredictable Mild Stress. Wenya Huang, et al. Med Sci Monit. 2019;25:9112-9122. PMC6900920, F7
Text mining of the figure suggests these Homo sapiens genes: PCSK7, NOS1, NOS2, NOS3, ARHGEF12, SGCB, NRL, GRIN2D

Caption: The schematic diagram of the mechanism of the effect of acupuncture in the chronic unpredictable mild stress (CUMS) rat model. In the chronic unpredictable mild stress (CUMS) rat model, the effect of acupuncture may have been associated with the inhibition of N-methyl-D-aspartate (NMDA) receptors, nitric oxide synthase (NOS), cyclic guanosine monophosphate (cGMP), and the glutamatergic system, through activation of the NO-cGMP signaling pathway.
